Pathway: ubiquinone biosynthesis
Organism: Arabidopsis thaliana (Mouse-ear cress)

Class: Cofactor biosynthesis

Member: Protein ABC transporter 1, mitochondrial, gene ABC1 (At4g01660), UniProt Q9SBB2, EC 2.7.-.-
  Location: Mitochondrion inner membrane; Peripheral membrane protein; Matrix side
  Function: Atypical kinase involved in the biosynthesis of coenzyme Q, also named ubiquinone, an essential lipid-soluble electron transporter for aerobic cellular respiration.
  Evidence for the pathway: by similarity
Member: Ubiquinone biosynthesis protein COQ4 homolog, mitochondrial, gene At2g03690, UniProt Q9ZPR0, EC 4.1.1.130
  a 4-hydroxy-3-methoxy-5-(all-trans-polyprenyl)benzoate + H(+) = a 2-methoxy-6-(all-trans-polyprenyl)phenol + CO2 [RHEA:81179]
  Cofactors: Zn(2+)
  Location: Mitochondrion inner membrane; Peripheral membrane protein; Matrix side
  Function: Lyase that catalyzes the C1-decarboxylation of 4-hydroxy-3-methoxy-5-(all-trans-polyprenyl)benzoic acid into 2-methoxy-6-(all-trans-polyprenyl)phenol during ubiquinone biosynthesis.
  Evidence for the pathway: by sequence model
Member: Ubiquinone biosynthesis O-methyltransferase, mitochondrial, gene COQ3 (At2g30920), UniProt O49354, EC 2.1.1.64, 2.1.1.-, 2.1.1.114
  a 3,4-dihydroxy-5-(all-trans-polyprenyl)benzoate + S-adenosyl-L-methionine = a 4-hydroxy-3-methoxy-5-(all-trans-polyprenyl)benzoate + S-adenosyl-L-homocysteine + H(+) [RHEA:44452]
  a 3-demethylubiquinone + S-adenosyl-L-methionine = a ubiquinone + S-adenosyl-L-homocysteine [RHEA:81215]
  a 3-demethylubiquinol + S-adenosyl-L-methionine = a ubiquinol + S-adenosyl-L-homocysteine + H(+) [RHEA:44380]
  Cofactors: Mg(2+)
  Location: Mitochondrion inner membrane; Peripheral membrane protein; Matrix side
  Evidence for the pathway: by sequence model
Member: 2-methoxy-6-polyprenyl-1,4-benzoquinol methylase, mitochondrial, gene COQ5 (At5g57300), UniProt Q9LVC8, EC 2.1.1.201
  a 2-methoxy-6-(all-trans-polyprenyl)benzene-1,4-diol + S-adenosyl-L-methionine = a 5-methoxy-2-methyl-3-(all-trans-polyprenyl)benzene-1,4-diol + S-adenosyl-L-homocysteine + H(+) [RHEA:28286]
  Location: Mitochondrion inner membrane; Peripheral membrane protein; Matrix side
  Evidence for the pathway: by sequence model
Member: 4-hydroxybenzoate polyprenyltransferase, mitochondrial, gene PPT1 (At4g23660), UniProt Q93YP7, EC 2.5.1.39
  an all-trans-polyprenyl diphosphate + 4-hydroxybenzoate = a 4-hydroxy-3-(all-trans-polyprenyl)benzoate + diphosphate [RHEA:44504]
  Cofactors: Mg(2+)
  Location: Mitochondrion inner membrane; Multi-pass membrane protein; Matrix side
  Evidence for the pathway: by sequence model
